Equation: calcitriol + 2 reduced [adrenodoxin] + O2 + 2 H(+) = calcitetrol + 2 oxidized [adrenodoxin] + H2O
Left side:
- calcitriol: CHEBI:17823; formula C27H44O3, charge 0; SMILES C=C1/C(=C\C=C2/CCC[C@]3(C)[C@@H]([C@H](C)CCCC(C)(C)O)CC[C@@H]23)C[C@@H](O)C[C@@H]1O
- O2 [dioxygen]: CHEBI:15379; formula O2, charge 0; SMILES O=O
- 2 x reduced [adrenodoxin]: GENERIC:9998; reactive part [2Fe-2S](1+) (CHEBI:33738)
- 2 x H(+) [hydron]: CHEBI:15378; formula H, charge 1; SMILES [H+]
Right side:
- calcitetrol: CHEBI:47799; formula C27H44O4, charge 0; SMILES C=C1/C(=C\C=C2/CCC[C@]3(C)[C@@H]([C@H](C)CC[C@@H](O)C(C)(C)O)CC[C@@H]23)C[C@@H](O)C[C@@H]1O
- H2O [water]: CHEBI:15377; formula H2O, charge 0; SMILES O
- 2 x oxidized [adrenodoxin]: GENERIC:9999; reactive part [2Fe-2S](2+) (CHEBI:33737)
Reaction SMILES (left to right): [H][C@@]12CC[C@]([H])([C@H](C)CCCC(C)(C)O)[C@@]1(C)CCC/C2=C\C=C1\C[C@@H](O)C[C@H](O)C1=C.S1[Fe]S[Fe+]1.S1[Fe]S[Fe+]1.O=O.[H+].[H+]>>[H][C@@]12CC[C@]([H])([C@H](C)CC[C@@H](O)C(C)(C)O)[C@@]1(C)CCC/C2=C\C=C1\C[C@@H](O)C[C@H](O)C1=C.S1[Fe+]S[Fe+]1.S1[Fe+]S[Fe+]1.[H]O[H]
Status: approved, chemically balanced.

Enzymes curated in Swiss-Prot (3 proteins, 3 organisms):
- Homo sapiens (Human): CYP24A1 (Q07973; physiological direction left-to-right; experimental; PMID:15574355, PMID:16617161, PMID:21675912, PMID:24893882, PMID:8679605)
- Rattus norvegicus (Rat): Cyp24a1 (Q09128; physiological direction left-to-right; experimental; PMID:10231362, PMID:16617161, PMID:2026586)
- Mus musculus (Mouse): Cyp24a1 (Q64441; physiological direction left-to-right; by similarity)

Literature: PMID:15574355, PMID:17646648, PMID:15358094, PMID:16617161, PMID:16516540, PMID:24893882, PMID:15078099, PMID:15544953, PMID:8679605

Enzyme classification: EC 1.14.15.16, vitamin D3 24-hydroxylase
Gene Ontology function: GO:0030342 1-alpha,25-dihydroxyvitamin D3 24-hydroxylase activity
Cross-references: MetaCyc RXN-9830; KEGG R09515
Rhea entry RHEA:24964.
